Organism: Arabidopsis thaliana
Source: GreenCells
Tissue: root meristem

Markers from single-cell data (lncRNA) (3):
- ATHA_LNC000068
- STRG.17604
- AT3G06355 (ncRNA)

Cell type: Root procambium, root meristem
